ICME-LIKE2, probable isoprenylcysteine alpha-carbonyl methylesterase ICMEL2 (Arabidopsis thaliana)

Lipid-related gene in the LIPID MAPS Proteome Database (LMP010990). Gene ID 821191. UniProt Q1PET6.

Synonyms: F16B3.4; F16B3_4; ICME-LIKE2; Isoprenylcysteine methylesterase-like 2
Alternate names: probable isoprenylcysteine alpha-carbonyl methylesterase ICMEL2
EC Number: 3.1.1.n2